Type: phenotype
Organism: Homo sapiens

Curated causal relations that act on it:
1. HNRNPA1 (Heterogeneous nuclear ribonucleoprotein A1) up-regulates [this phenotype] (indirect).
  Evidence (PMID 17371836; Homo sapiens): We demonstrate that Sam68 binds the mRNA for Bcl-x and affects its alternative splicing
2. PTBP1 (Polypyrimidine tract-binding protein 1) up-regulates [this phenotype] (indirect).
  Evidence (PMID 20010808; Homo sapiens): We show that three heterogeneous nuclear ribonucleoprotein (hnRNP) proteins, polypyrimidine tract binding protein (PTB, also known as hnRNPI), hnRNPA1 and hnRNPA2, bind repressively to sequences flanking exon 9, resulting in exon 10 inclusion.
3. SRSF1 (Serine/arginine-rich splicing factor 1) up-regulates [this phenotype] (indirect).
  Evidence (PMID 26273603; Homo sapiens): In particular, SRSF1 recognizes SREs in its own transcripts, leading to alternative splicing, with some transcript forms being degraded by nonsense-mediated mRNA decay (NMD).

Regulated entity: Alternative_Splicing_Regulation
Identifier: SIGNOR-PH204